L-methionine biosynthesis via de novo pathway in Lachnoclostridium phytofermentans (strain ATCC 700394 / DSM 18823 / ISDg) (Clostridium phytofermentans)

Class: Amino-acid biosynthesis

Sub-pathway: O-acetyl-L-homoserine from L-homoserine
Step 1 of 1: Homoserine O-acetyltransferase, gene metAA (Cphy_2925), UniProt A9KPK9, EC 2.3.1.31
  L-homoserine + acetyl-CoA = O-acetyl-L-homoserine + CoA [RHEA:13701]
  Location: Cytoplasm
  Function: Transfers an acetyl group from acetyl-CoA to L-homoserine, forming acetyl-L-homoserine.
  Evidence for the pathway: by sequence model
